Reaction: UDP (MNXM1102128) + H(+) (MNXM1) + rubusoside (MNXM819972) = UDP-alpha-D-glucose (MNXM1364019) + 19-O-beta-glucopyranosyl-steviol (MNXM819877)
Mass and charge balanced.
Compounds:
- UDP (MNXM1102128; chebi:58223), C9H11N2O12P2, charge -3, SMILES O=C1C=CN([C@@H]2O[C@H](COP(=O)([O-])OP(=O)([O-])[O-])[C@@H](O)[C@H]2O)C(=O)N1
- H(+) (MNXM1; mnx:PROTON), H, charge 1, SMILES [H+]
- rubusoside (MNXM819972; chebi:145021), C32H50O13, charge 0, SMILES C=C1C[C@@]23CC[C@H]4[C@@](C)(CCC[C@@]4(C)C(=O)O[C@@H]4O[C@H](CO)[C@@H](O)[C@H](O)[C@H]4O)[C@@H]2CC[C@]1(O[C@@H]1O[C@H](CO)[C@@H](O)[C@H](O)[C@H]1O)C3
- UDP-alpha-D-glucose (MNXM1364019; chebi:58885), C15H22N2O17P2, charge -2, SMILES O=C1C=CN([C@@H]2O[C@H](COP(=O)([O-])OP(=O)([O-])O[C@H]3O[C@H](CO)[C@@H](O)[C@H](O)[C@H]3O)[C@@H](O)[C@H]2O)C(=O)N1
- 19-O-beta-glucopyranosyl-steviol (MNXM819877; metacycM:CPD-14508), C26H40O8, charge 0, SMILES C=C1C[C@@]23CC[C@H]4[C@@](C)(CCC[C@@]4(C)C(=O)O[C@@H]4O[C@H](CO)[C@@H](O)[C@H](O)[C@H]4O)[C@@H]2CC[C@]1(O)C3

The same reaction in each source database:
- MetaCyc: UDP-alpha-D-glucose + 19-O-beta-glucopyranosyl-steviol => rubusoside + UDP + H+
- ModelSEED: UDP-glucose + 19-O-beta-glucopyranosyl-steviol = UDP + 1-o-[(5

Names: 19-O-beta-glucopyranosyl steviol 13-O-glucosyltransferase
EC numbers: 2.4.1
Source identifiers: MetaCyc RXN-13521, ModelSEED rxn47883
MetaNetX MNXR143863
